IRGQ: innate immunity interactions
Curated in InnateDB. Organism: Homo sapiens.

- IRGQ interacts with CEBPD (physical association; IRGQ dna). chromatin immunoprecipitation array, keratinocyte, breast, PMID 21072181